Organism: Mus musculus
Source: miRTarBase
Content: experimentally tested microRNA to target interactions; genes are those of the organism named

Weak evidence from HITS-CLIP聽, PMID 24038734 (2):
Muc15, Kif5c

microRNA: hsa-miR-4672
